hexanoyl-coenzyme A
Homo sapiens, Comparative Toxicogenomics Database, MeSH C044181

Interactions in context:
- [hexanoyl-coenzyme A co-treated with NADP] binds to PECR protein (PMID 25526675)
